A compound

## Properties
Formula: C18H22N2S
Exact mass: 298.1504
Mol weight: 298.45

The compound described above: Trimeprazine
KEGG compound C07172
Also called: Methylpromazine; Alimemazine

## Comment
Same as: D07125

## Cross-references
CAS: 84-96-8
PubChem: 9381
ChEBI: 9725
J-GLOBAL: J4.905K
